One subsystem of OptFlux repository model iNJ661m, a genome-scale metabolic model of Mycobacterium tuberculosis H37Rv: 37 reactions and 15 genes.

reaction | equation | compartment | EC | gene rule | PMID
adentylate kinase GTP | AMP + GTP <=> ADP + GDP | cytoplasm | 2.7.4.10, 2.7.4.4 | adk | -
adentylate kinase ITP | AMP + ITP <=> ADP + IDP | cytoplasm | - | adk | -
phosphoribosylaminoimidazole carboxylase | 5-amino-1-5-phospho-D-ribosyl-imidazole + ATP + Bicarbonate => 5-phosphoribosyl-5-carboxyaminoimidazole + ADP + H + Phosphate | cytoplasm | 6.3.4.18 | - | -
phosphoribosylaminoimidazole carboxylase mutase rxn | 5-amino-1-5-phospho-D-ribosyl-imidazole-4-carboxylate <=> 5-phosphoribosyl-5-carboxyaminoimidazole | cytoplasm | 5.4.99.18 | - | -
cytidine kinase GTP | Cytidine + GTP => CMP + GDP + H | cytoplasm | 2.7.1.213, 2.7.1.48 | - | -
glucose 1 phosphate thymidylyltransferase | dTTP + D-Glucose-1-phosphate + H => dTDPglucose + Diphosphate | cytoplasm | 2.7.7.24 | rmlA | -
dTDPglucose 4 6 dehydratase | dTDPglucose => dTDP-4-dehydro-6-deoxy-D-glucose + H2O | cytoplasm | 4.2.1.46 | Rv3784 or rmlB or Rv3468c | -
dTDP 4 dehydrorhamnose 3 5 epimerase | dTDP-4-dehydro-6-deoxy-D-glucose => dTDP-4-dehydro-6-deoxy-L-mannose | cytoplasm | 5.1.3.13 | rmlC | -
dTDP 4 dehydrorhamnose reductase | dTDP-4-dehydro-6-deoxy-L-mannose + H + Nicotinamide-adenine-dinucleotide-phosphate-reduced => dTDP-L-rhamnose + Nicotinamide-adenine-dinucleotide-phosphate | cytoplasm | 1.1.1.133 | rmlD | -
galactose 1 phosphate uridylyltransferase | alpha-D-Galactose-1-phosphate + H + UTP <=> Diphosphate + UDPgalactose | cytoplasm | 2.7.7.10, 2.7.7.64 | galT and Rv0619 | -
UDPglucose 4 epimerase | UDPglucose <=> UDPgalactose | cytoplasm | 5.1.3.2 | galE2 or galE1 or galE3 | -
guanine deaminase | Guanine + H2O + H => Ammonium + Xanthine | cytoplasm | 3.5.4.3 | - | -
xanthine phosphoribosyltransferase | 5-Phospho-alpha-D-ribose-1-diphosphate + Xanthine => Diphosphate + Xanthosine-5-phosphate | cytoplasm | 2.4.2.22, 2.4.2.8 | - | -
5 nucleotidase XMP | H2O + Xanthosine-5-phosphate => Phosphate + Xanthosine | cytoplasm | 3.1.3.5 | - | -
guanine phosphoribosyltransferase | Guanine + 5-Phospho-alpha-D-ribose-1-diphosphate => GMP + Diphosphate | cytoplasm | 2.4.2.22, 2.4.2.7, 2.4.2.8 | - | -
5 nucleotidase GMP | GMP + H2O => Guanosine + Phosphate | cytoplasm | 3.1.3.5 | - | -
guanosine kinase | ATP + Guanosine => ADP + GMP + H | cytoplasm | 2.7.1.73 | - | -
5 nucleotidase AMP | AMP + H2O => Adenosine + Phosphate | cytoplasm | 3.1.3.5 | - | -
adenosine kinase | Adenosine + ATP => ADP + AMP + H | cytoplasm | 2.7.1.20, 2.7.1.74 | adoK | -
adenosine kinase | Adenosine + GTP => AMP + GDP + H | cytoplasm | - | adoK | -
adenosine kinase | Adenosine + dGTP => AMP + dGDP + H | cytoplasm | - | adoK | -
5 nucleotidase dGMP | dGMP + H2O => Deoxyguanosine + Phosphate | cytoplasm | 3.1.3.5, 3.1.3.89 | - | -
Nucleoside triphosphate pyrophosphorylase gtp | GTP + H2O => GMP + H + Diphosphate | cytoplasm | 3.6.1.-, 3.6.1.8, 3.6.1.9 | - | -
Nucleoside triphosphate pyrophosphorylase dctp | dCTP + H2O => dCMP + H + Diphosphate | cytoplasm | 3.6.1.12, 3.6.1.65, 3.6.1.9 | - | -
5 nucleotidase dCMP | dCMP + H2O => Deoxycytidine + Phosphate | cytoplasm | 3.1.3.5, 3.1.3.89 | - | -
Nucleoside triphosphate pyrophosphorylase datp | dATP + H2O => dAMP + H + Diphosphate | cytoplasm | 3.6.1.19, 3.6.1.9 | - | -
deoxyadenylate kinase | ATP + dAMP <=> ADP + dADP | cytoplasm | 2.7.4.11, 2.7.4.13, 2.7.4.3 | - | -
5 nucleotidase dAMP | dAMP + H2O => Deoxyadenosine + Phosphate | cytoplasm | 3.1.3.5, 3.1.3.89 | - | -
Deoxyadenosine deaminase | Deoxyadenosine + H2O + H => Deoxyinosine + Ammonium | cytoplasm | 3.5.4.4 | - | -
Nucleoside triphosphate pyrophosphorylase dttp | dTTP + H2O => dTMP + H + Diphosphate | cytoplasm | 3.6.1.19, 3.6.1.9 | - | -
5 nucleotidase dTMP | dTMP + H2O => Phosphate + Thymidine | cytoplasm | 3.1.3.35, 3.1.3.5, 3.1.3.89 | - | -
thymidine kinase ATPthymidine | ATP + Thymidine => ADP + dTMP + H | cytoplasm | 2.7.1.145, 2.7.1.21 | - | -
Nucleoside triphosphate pyrophosphorylase utp | H2O + UTP => H + Diphosphate + UMP | cytoplasm | 3.6.1.8, 3.6.1.9 | - | -
uridylate kinase UMP | ATP + UMP => ADP + UDP | cytoplasm | - | pyrH | -
UDPglucose 6 dehydrogenase | H2O + 2 Nicotinamide-adenine-dinucleotide + UDPglucose => 3 H + 2 Nicotinamide-adenine-dinucleotide-reduced + UDP-D-glucuronate | cytoplasm | 1.1.1.22 | udgA | -
insosine kinase | ATP + Inosine => ADP + H + IMP | cytoplasm | 2.7.1.73 | - | -
5 nucleotidase IMP | H2O + IMP => Inosine + Phosphate | cytoplasm | 3.1.3.5, 3.1.3.99 | - | -

Subsystem: Nucleotide Sugar Metabolism